BioModels MODEL2021747594: Ma2007_HumanMetabol_wEnergy (part 9 of 13)

Publication: PMID 17882155

1219. R04501: 4,4-Dimethyl-5alpha-cholest-7-en-3beta-ol + NADH + H+ + Oxygen => 4beta-Hydroxymethyl-4alpha-methyl-5alpha-cholest-7-en-3beta-ol + NAD+ + H2O
1220. R04514: Phosphatidylcholine + Retinol-(cellular-retinol-binding-protein) <=> 2-Acyl-sn-glycero-3-phosphocholine + Retinyl-ester-(cellular-retinol-binding-protein)
1221. R04552: Alprostadil + NADP+ <=> (13E)-11alpha-Hydroxy-9,15-dioxoprost-13-enoate + NADPH
1222. R04556: (5Z)-(15S)-11alpha-Hydroxy-9,15-dioxoprostanoate + NAD+ <=> (5Z,13E)-11alpha-Hydroxy-9,15-dioxoprost-13-enoate + NADH
1223. R04557: (5Z)-(15S)-11alpha-Hydroxy-9,15-dioxoprostanoate + NADP+ <=> (5Z,13E)-11alpha-Hydroxy-9,15-dioxoprost-13-enoate + NADPH
1224. R04562: ATP + Biotin + Apo-[acetyl-CoA:carbon-dioxide ligase (ADP-forming)] => AMP + Pyrophosphate + [Acetyl-CoA:carbon-dioxide ligase (ADP-forming)]
1225. R04563: ATP + Biotin + Apo-[methylmalonyl-CoA:pyruvate carboxytransferase] => AMP + Pyrophosphate + [Methylmalonyl-CoA:pyruvate carboxytransferase]
1226. R04582: ATP + Biotin + Apo-[propionyl-CoA:carbon-dioxide ligase (ADP-forming)] => AMP + Pyrophosphate + [Propionyl-CoA:carbon-dioxide ligase (ADP-forming)]
1227. R04604: ATP + Biotin + Apo-[3-methylcrotonoyl-CoA:carbon-dioxide ligase (ADP-forming)] => AMP + Pyrophosphate + [3-Methylcrotonoyl-CoA:carbon-dioxide ligase (ADP-forming)]
1228. R04635: CMP-N-acetylneuraminate + alpha-N-Acetylneuraminyl-2,3-beta-D-galactosyl-1,3-N-acetyl-D- => CMP + alpha-N-Acetylneuraminyl-2,3-beta-D-galactose-1,3-(alpha-N-
1229. R04718: S-Adenosyl-L-methionine + Histone L-arginine => S-Adenosyl-L-homocysteine + Histone N-methyl-L-arginine
1230. R04729: (2S)-2-Methylacyl-CoA <=> (2R)-2-Methylacyl-CoA
1231. R04730: ATP + Detyrosinated alpha-tubulin + L-Tyrosine => alpha-Tubulin + ADP + Orthophosphate
1232. R04734: (6R)-6-(L-erythro-1,2-Dihydroxypropyl)-5,6,7,8-tetrahydro-4a- <=> (6R)-6-(L-erythro-1,2-Dihydroxypropyl)-7,8-dihydro-6H-pterin + H2O
1233. R05182: S-Adenosyl-L-methionine + [Methionine synthase]-cob(II)alamin + NADPH => [Methionine synthase]-methylcob(I)alamin + S-Adenosyl-L-homocysteine + NADP+
1234. R05327: UDP-N-acetyl-D-glucosamine + UDPglucuronate => Hyaluronate + UDP
1235. R05329: [eIF5A-precursor]-lysine + Spermidine <=> [eIF5A-precursor]-deoxyhypusine + 1,3-Diaminopropane
1236. R05635: Formyl-L-methionyl peptide + H2O => Methionyl peptide + Formate
1237. R05640: Lanosterol + Oxygen + NADPH + H+ => 4,4-Dimethyl-5alpha-cholesta-8,14,24-trien-3beta-ol + Formate + NADP+ + H2O
1238. R05691: Lophenol + NADP+ <=> 4alpha-Methyl-5alpha-cholest-7-en-3-one + NADPH + H+
1239. R05707: Reduced riboflavin + NADP+ <=> Riboflavin + NADPH + H+
1240. R05727: Quinine + NADPH + H+ + Oxygen => 3-Hydroxyquinine + NADP+ + H2O
1241. R05731: Obtusifoliol + Oxygen + NADPH + H+ => 4alpha-Methyl-5alpha-ergosta-8,14,24(28)-trien-3beta-ol + Formate + NADP+ + H2O
1242. R05733: 4beta-Hydroxymethyl-4alpha-methyl-5alpha-cholest-7-en-3beta-ol + NADH + H+ + Oxygen => 3beta-Hydroxy-4beta-methyl-5alpha-cholest-7-ene-4alpha-carbaldehyde + NAD+ + H2O
1243. R05734: 3beta-Hydroxy-4beta-methyl-5alpha-cholest-7-ene-4alpha-carbaldehyde + NAD+ + H+ + Oxygen => 3beta-Hydroxy-4beta-methyl-5alpha-cholest-7-ene-4alpha-carboxylate + NADH + H2O
1244. R05736: 4,4-Dimethyl-5alpha-cholest-7-en-3beta-ol + NADPH + H+ + Oxygen => 4beta-Hydroxymethyl-4alpha-methyl-5alpha-cholest-7-en-3beta-ol + NADP+ + H2O
1245. R05737: 4beta-Hydroxymethyl-4alpha-methyl-5alpha-cholest-7-en-3beta-ol + NADPH + H+ + Oxygen => 3beta-Hydroxy-4beta-methyl-5alpha-cholest-7-ene-4alpha-carbaldehyde + NADP+ + H2O
1246. R05738: 3beta-Hydroxy-4beta-methyl-5alpha-cholest-7-ene-4alpha-carbaldehyde + NADPH + H+ + Oxygen => 3beta-Hydroxy-4beta-methyl-5alpha-cholest-7-ene-4alpha-carboxylate + NADP+ + H2O
1247. R05755: S-Adenosyl-L-methionine + Arsenite => S-Adenosyl-L-homocysteine + Methylarsonate
1248. R05756: S-Adenosyl-L-methionine + Methylarsonite => S-Adenosyl-L-homocysteine + Dimethylarsinate
1249. R05777: Diphospho-myo-inositol polyphosphate + H2O => myo-Inositol polyphosphate + Orthophosphate
1250. R05779: 5-PP-InsP5 + H2O => myo-Inositol hexakisphosphate + Orthophosphate
1251. R05792: 3-(Acyloxy)acyl group of bacterial toxin + H2O => 3-Hydroxyacyl group of bacterial toxin + Fatty acid
1252. R05798: 3'-Phosphoadenylyl sulfate + Heparan sulfate alpha-D-glucosaminide => Adenosine 3',5'-bisphosphate + [Heparan sulfate]-glucosamine 3-sulfate
1253. R05799: ATP + myo-Inositol hexakisphosphate <=> ADP + 1-Diphosinositol pentakisphosphate
1254. R05804: ADP + D-Glucose <=> AMP + D-Glucose 6-phosphate
1255. R05861: D-Alanine + H2O + Oxygen => Pyruvate + NH3 + H2O2
1256. R06015: GDP-L-fucose + (GlcNAc)4 (Man)3 (Asn)1 <=> GDP + (GlcNAc)4 (LFuc)1 (Man)3 (Asn)1 (G00178)
1257. R01595: Arachidonate + Oxygen => 5(S)-HPETE
1258. R03057: Leukotriene A4 + H2O <=> Leukotriene B4
1259. R03059: Leukotriene A4 + Glutathione => Leukotriene C4 + H2O
1260. RE3116: H2O + Leukotriene A4 <=> 5,12-DiHETE
1261. RE3118: Leukotriene A4 <=> 5-oxo-(7E,9E,11Z,14Z)-eicosatetraenoate
1262. RE3117: H2O + Leukotriene A4 <=> 5,6-DiHETE
1263. R03866: Leukotriene B4 + NADPH + H+ + Oxygen => 20-OH-Leukotriene B4 + NADP+ + H2O
1264. RE3010: Leukotriene B4 + NAD+ <=> NADH + H+ + 12-oxo-leukotriene B4
1265. R03867: Leukotriene C4 + H2O => Leukotriene D4 + Glutamate
1266. RE3551: NAD+ + 20-Hydroxy-leukotriene E4 <=> NADH + H+ + 20-oxo-leukotriene E4
1267. RE3011: NAD+ + 20-OH-Leukotriene B4 <=> NADH + H+ + 20-oxo-leukotriene B4
1268. RE3014: NADPH + Oxygen + H+ + 20-OH-Leukotriene B4 => H2O + NADP+ + 20-dihydroxyleukotriene B4
1269. R03058: 5(S)-HPETE <=> Leukotriene A4 + H2O
1270. RE0596: H2O + Leukotriene D4 <=> Glycine + Leukotriene E4
1271. RE3550: Leukotriene E4 + NADPH + Oxygen + H+ => H2O + NADP+ + 20-Hydroxy-leukotriene E4
1272. RE2360: Acetyl-CoA + Leukotriene E4 <=> CoA + H+ + N-acetyl-leukotriene E4
1273. RE1820: D,L-amino acid anion + 10,11-dihydro-12R-hydroxy-leukotriene C4 <=> 5-L-Glutamyl amino acid + 10,11-dihydro-12R-hydroxy-leukotriene D4
1274. RE3012: H2O + NAD+ + 20-oxo-leukotriene B4 <=> NADH + H+ + 20-carboxy-leukotriene-B4
1275. RE3017: H2O + 20-oxo-leukotriene B4 <=> 20-dihydroxyleukotriene B4
1276. RE3016: H2O + H+ + 20-carboxy-leukotriene-B4 <=> 20-trihydroxy-leukotriene-B4
1277. RE3597: NADPH + H+ + 20-carboxy-leukotriene-B4 <=> NADP+ + 20-COOH-10,11-dihydro-LTB4
1278. RE3562: ATP + CoA + 20-carboxy-leukotriene-B4 <=> AMP + Pyrophosphate + 20-CoA-20-oxo-leukotriene B4
1279. RE3015: NADPH + Oxygen + H+ + 20-dihydroxyleukotriene B4 => H2O + NADP+ + 20-trihydroxy-leukotriene-B4
1280. RE3307: NADP+ + 6-trans-leukotriene B4 <=> NADPH + H+ + 5-oxo-6-trans-leukotriene B4
1281. RE3313: NADP+ + 6E-12-epi-LTB4 <=> NADPH + H+ + 5-oxo-6E-12-epi-LTB4
1282. RE3431: 10,11-dihydro-leukotriene B4 <=> 10,11-dihydro-12-epi-leukotriene B4
1283. RE3434: NADPH + Oxygen + H+ + 10,11-dihydro-leukotriene B4 => H2O + NADP+ + 20-OH-10,11-dihydro-leukotriene B4
1284. RE3446: ATP + CoA + 10,11-dihydro-leukotriene B4 <=> AMP + Pyrophosphate + 10,11-dihydro-LTB4-CoA
1285. RE3436: NADPH + Oxygen + H+ + 20-OH-10,11-dihydro-leukotriene B4 => H2O + NADP+ + 10,11-dihydro-20-dihydroxy-LTB4
1286. RE3018: NADPH + Oxygen + H+ + 12-oxo-leukotriene B4 => H2O + NADP+ + 12-oxo-20-hydroxy-leukotriene B4
1287. RE1818: Glutathione + 12-oxo-leukotriene B4 <=> 12-oxo-c-LTB3
1288. RE3430: NADH + H+ + 12-oxo-leukotriene B4 <=> NAD+ + 10,11-dihydro-12-oxo-LTB4
1289. RE1821: H2O + 10,11-dihydro-12R-hydroxy-leukotriene D4 <=> Glycine + 10,11-dihydro-12R-hydroxy-leukotriene E4
1290. RE3019: NADPH + Oxygen + H+ + 12-oxo-20-hydroxy-leukotriene B4 => H2O + NADP+ + 12-oxo-20-dihydroxy-leukotriene B4
1291. RE3020: NADPH + Oxygen + H+ + 12-oxo-20-dihydroxy-leukotriene B4 => H2O + NADP+ + 12-oxo-20-trihydroxy-leukotriene B4
1292. RE3021: 12-oxo-20-dihydroxy-leukotriene B4 <=> H2O + 12,20-dioxo-leukotriene B4
1293. RE3022: 12-oxo-20-trihydroxy-leukotriene B4 <=> H2O + H+ + 12-oxo-20-carboxy-leukotriene B4
1294. RE3308: NADPH + H+ + 5-oxo-6-trans-leukotriene B4 <=> NADP+ + 6,7-dihydro-5-oxo-leukotriene B4
1295. RE3335: ATP + CoA + 6,7-dihydro-5-oxo-leukotriene B4 <=> AMP + Pyrophosphate + 5-oxo-12(R)-hydroxy-eicosa-8E,10E,14Z-trienoyl-CoA
1296. RE3309: NADPH + H+ + 6,7-dihydro-5-oxo-leukotriene B4 <=> NADP+ + 6,7-dihydro-leukotriene B4
1297. RE3340: NAD+ + 3(S),12(S)-dihydroxy-5-oxo-eicosa-8E,10E,14Z-trienoyl-CoA <=> NADH + H+ + 3,5-dioxo-12(S)-hydroxy-eicosa-8E,10E,14Z-trienoyl-CoA
1298. RE3342: CoA + 3,5-dioxo-12(S)-hydroxy-eicosa-8E,10E,14Z-trienoyl-CoA <=> Acetyl-CoA + 3-oxo-10(S)-hydroxy-octadeca-6E,8E,12Z-trienoyl-CoA
1299. RE3343: H2O + 3-oxo-10(S)-hydroxy-octadeca-6E,8E,12Z-trienoyl-CoA <=> CoA + H+ + 3-oxo-10(S)-hydroxy-octadeca-6E,8E,12Z-trienoate
1300. RE3344: H2O + 5-oxo-12(S)-hydroxy-eicosa-2E,8E,10E,14Z-tetraenoyl-CoA <=> 3(S),12(S)-dihydroxy-5-oxo-eicosa-8E,10E,14Z-trienoyl-CoA
1301. RE3341: Oxygen + 5-oxo-12(S)-hydroxy-eicosa-8E,10E,14Z-trienoyl-CoA => H2O2 + 5-oxo-12(S)-hydroxy-eicosa-2E,8E,10E,14Z-tetraenoyl-CoA
1302. RE3345: ATP + CoA + 6,7-dihydro-5-oxo-12-epi-LTB4 <=> AMP + Pyrophosphate + 5-oxo-12(S)-hydroxy-eicosa-8E,10E,14Z-trienoyl-CoA
1303. RE3312: NADPH + H+ + 6,7-dihydro-5-oxo-12-epi-LTB4 <=> NADP+ + 6,7-dihydro-12-epi-LTB4
1304. RE3338: NAD+ + 3(S),12(R)-dihydroxy-5-oxo-eicosa-8E,10E,14Z-trienoyl-CoA <=> NADH + H+ + 3,5-dioxo-12(R)-hydroxy-eicosa-8E,10E,14Z-trienoyl-CoA
1305. RE3336: CoA + 3,5-dioxo-12(R)-hydroxy-eicosa-8E,10E,14Z-trienoyl-CoA <=> Acetyl-CoA + 3-oxo-10(R)-hydroxy-octadeca-6E,8E,12Z-trienoyl-CoA
1306. RE3339: H2O + 3-oxo-10(R)-hydroxy-octadeca-6E,8E,12Z-trienoyl-CoA <=> CoA + H+ + 3-oxo-10(R)-hydroxy-octadeca-6E,8E,12Z-trienoate
1307. RE3337: H2O + 5-oxo-12(R)-hydroxy-eicosa-2E,8E,10E,14Z-tetraenoyl-CoA <=> 3(S),12(R)-dihydroxy-5-oxo-eicosa-8E,10E,14Z-trienoyl-CoA
1308. RE3334: Oxygen + 5-oxo-12(R)-hydroxy-eicosa-8E,10E,14Z-trienoyl-CoA => H2O2 + 5-oxo-12(R)-hydroxy-eicosa-2E,8E,10E,14Z-tetraenoyl-CoA
1309. RE3311: NADPH + H+ + 5-oxo-6E-12-epi-LTB4 <=> NADP+ + 6,7-dihydro-5-oxo-12-epi-LTB4
1310. RE3314: NADP+ + 6,7-dihydro-12-epi-LTB4 <=> NADPH + H+ + 6,7-dihydro-5-oxo-12-epi-LTB4
1311. RE3310: NADP+ + 6,7-dihydro-leukotriene B4 <=> NADPH + H+ + 6,7-dihydro-5-oxo-leukotriene B4
1312. RE3596: NADPH + H+ + 12-oxo-20-carboxy-leukotriene B4 <=> NADP+ + 12-oxo-10,11-dihydro-20-COOH-LTB4
1313. RE1819: NADPH + H+ + 12-oxo-c-LTB3 <=> NADP+ + 10,11-dihydro-12R-hydroxy-leukotriene C4
1314. RE3432: NADPH + H+ + 10,11-dihydro-12-oxo-LTB4 <=> NADP+ + 10,11-dihydro-leukotriene B4
1315. RE3433: NADPH + H+ + 10,11-dihydro-12-oxo-LTB4 <=> NADP+ + 10,11-dihydro-12-epi-leukotriene B4
1316. RE3435: NADPH + Oxygen + H+ + 10,11-dihydro-20-dihydroxy-LTB4 => H2O + NADP+ + 10,11-dihydro-20-trihydroxy-leukotriene B4
1317. RE3437: 10,11-dihydro-20-trihydroxy-leukotriene B4 <=> H2O + H+ + 20-COOH-10,11-dihydro-LTB4
1318. RE3443: CoA + 3-oxo-5(S),12(R)-dihydroxy-eicosa-8-trans-6,14-cis-trienoyl-CoA <=> Acetyl-CoA + 3(S),10(R)-OH-octadeca-6-trans-4,12-cis-trienoyl-CoA
1319. RE3444: H2O + 3(S),10(R)-OH-octadeca-6-trans-4,12-cis-trienoyl-CoA <=> CoA + H+ + 3(S),10(R)-OH-octadeca-6-trans-4,12-cis-trienoate
1320. RE3445: Oxygen + 10,11-dihydro-LTB4-CoA => H2O2 + 5(S),12(R)-dihydroxy-eicosa-2,8-trans-6,14-cis-tetraenoyl-CoA
1321. RE3447: H2O + 5(S),12(R)-dihydroxy-eicosa-2,8-trans-6,14-cis-tetraenoyl-CoA <=> 3(S),5(S),12(R)-trihydroxy-eicosa-8-trans-6,14-cis-trienoyl-CoA
1322. RE3448: NAD+ + 3(S),5(S),12(R)-trihydroxy-eicosa-8-trans-6,14-cis-trienoyl-CoA <=> NADH + H+ + 3-oxo-5(S),12(R)-dihydroxy-eicosa-8-trans-6,14-cis-trienoyl-CoA
1323. RE3552: H2O + NAD+ + 20-oxo-leukotriene E4 <=> NADH + H+ + 20-COOH-leukotriene E4
1324. RE3577: ATP + CoA + 20-COOH-leukotriene E4 <=> AMP + Pyrophosphate + CoA-20-COOH-LTE4
1325. RE3561: Oxygen + 20-CoA-20-oxo-leukotriene B4 => H2O2 + 18E-20-oxo-20-CoA-LTB4
1326. RE3559: CoA + 18,20-dioxo-20-CoA-leukotriene B4 <=> Acetyl-CoA + 18-CoA-18-oxo-dinorleukotriene B4
1327. RE3560: H2O + 18-CoA-18-oxo-dinorleukotriene B4 <=> CoA + H+ + omega-carboxy-trinor-leukotriene B4
1328. RE3563: H2O + 18E-20-oxo-20-CoA-LTB4 <=> 20-CoA-20-oxo-18R-hydroxyleucotriene B4
1329. RE3564: NAD+ + 20-CoA-20-oxo-18R-hydroxyleucotriene B4 <=> NADH + H+ + 18,20-dioxo-20-CoA-leukotriene B4
1330. RE3574: H2O + CoA-omega-COOH-dinor-LTE4 <=> CoA + H+ + 18-carboxy-dinor-LTE4
1331. RE3580: Oxygen + CoA-omega-COOH-dinor-LTE4 => H2O2 + CoA-18-COOH-16E-dinor-LTE5
1332. RE3575: CoA + CoA-20-COOH-18-oxo-LTE4 <=> Acetyl-CoA + CoA-omega-COOH-dinor-LTE4
1333. RE3572: NADH + H+ + CoA-20-COOH-18-oxo-LTE4 <=> NAD+ + 18(R)-hydroxy-20-oxo-20-CoA-LTE4
1334. RE3576: Oxygen + CoA-20-COOH-LTE4 => H2O2 + 18E-20-oxo-20-CoA-LTE4
1335. RE3578: H2O + 18E-20-oxo-20-CoA-LTE4 <=> 18(R)-hydroxy-20-oxo-20-CoA-LTE4
1336. RE3579: H2O + CoA-omega-COOH-tetranor-LTE3 <=> CoA + H+ + omega-COOH-tetranor-LTE3
1337. RE3585: Oxygen + CoA-omega-COOH-tetranor-LTE3 => H2O2 + 13E-tetranor-16-oxo-16-CoA-LTE4
1338. RE3584: CoA + 16,18-oxo-18-CoA-dinor-LTE4 <=> Acetyl-CoA + CoA-omega-COOH-tetranor-LTE3
1339. RE3573: NADH + H+ + 16,18-oxo-18-CoA-dinor-LTE4 <=> NAD+ + 16(S)-hydroxy-18-oxo-18-CoA-LTE4
1340. RE3581: NADPH + H+ + CoA-18-COOH-16E-dinor-LTE5 <=> NADP+ + CoA-18-COOH-15E-dinor-LTE4
1341. RE3583: H2O + 16E-18-oxo-18-CoA-dinor-LTE4 <=> 16(S)-hydroxy-18-oxo-18-CoA-LTE4
1342. RE3582: CoA-18-COOH-15E-dinor-LTE4 <=> 16E-18-oxo-18-CoA-dinor-LTE4
1343. RE3586: H2O + 13E-tetranor-16-oxo-16-CoA-LTE4 <=> CoA + H+ + 13E-tetranor-16-carboxy-LTE4
1344. RE3407: Ascorbate + Oxygen + 12,13-epoxylinoleic acid radical => 12,13-epoxy-9-hydroperoxy-10E-octadecenoate + Monodehydroascorbate
1345. R07064: Phosphatidylcholine + H2O <=> 1-Acyl-sn-glycero-3-phosphocholine + Linoleate
1346. R03626: Linoleate + Oxygen => 13(S)-HPODE
1347. R07063: Linoleate + Reduced acceptor + Oxygen => (6Z,9Z,12Z)-Octadecatrienoic acid + Acceptor + H2O
1348. R07055: Linoleate + Oxygen + NADPH + H+ => 9(10)-EpOME + NADP+ + H2O
1349. R07056: Linoleate + Oxygen + NADPH + H+ => 12(13)-EpOME + NADP+ + H2O
1350. R07057: Linoleate + Oxygen => 9(S)-HPODE
1351. RE3409: Linoleate + Oxygen => 11-HpODE
1352. RE3411: H2O + 13(S)-HPODE <=> Nonanoic acid + 4-hydroperoxy-2-nonenal
1353. RE3418: Glutathione + 13(S)-HPODE <=> H2O + Oxidized glutathione + 13-hydroxy-(9Z,11E)-octadecadienoate
1354. RE3406: 13(S)-HPODE + Cytochrome c (FeIII) <=> H+ + 13-oxy radical-octadecadienoate + Cytochrome c (FeIV)-oxo
1355. RE3259: H2O + 9(10)-EpOME <=> 9,10-hydroxyoctadec-12(Z)-enoate
1356. RE3258: H2O + 12(13)-EpOME <=> 12,13-hydroxyoctadec-9(Z)-enoate
1357. RE3332: Glutathione + 9(S)-HPODE <=> H2O + Oxidized glutathione + 9-hydroxyoctadecadienoate
1358. RE3333: Reduced acceptor + 9(S)-HPODE <=> Acceptor + H2O + 9-hydroxyoctadecadienoate
1359. RE3413: 4-hydroxy-2-nonenal <=> 3,4-epoxynonanal
1360. RE3261: UDPglucuronate + 9,10-hydroxyoctadec-12(Z)-enoate => H+ + UDP + 9-hydroxy-10-O-D-glucuronoside-12Z-octadecenoate
1361. RE3265: UDPglucuronate + 9,10-hydroxyoctadec-12(Z)-enoate => H+ + UDP + 10-hydroxy-octadec-12Z-enoate-9-beta-D-glucuronide
1362. RE3260: UDPglucuronate + 12,13-hydroxyoctadec-9(Z)-enoate => H+ + UDP + 12-hydroxy-13-O-D-glucuronoside-octadec-9Z-enoate
1363. RE3264: UDPglucuronate + 12,13-hydroxyoctadec-9(Z)-enoate => H+ + UDP + 12-O-D-glucuronoside-13-hydroxyoctadec-9Z-enoate
1364. RE2346: 4-hydroperoxy-2-nonenal <=> H2O + 4-oxo-2-nonenal
1365. RE3416: 4-hydroperoxy-2-nonenal <=> H2O + 4-oxo-2-nonenal
1366. RE3415: 13-oxy radical-octadecadienoate <=> 12,13-epoxylinoleic acid radical
1367. RE3414: 13-oxy radical-octadecadienoate <=> pentyl radical + 13-oxo-9Z,11E-tridecadienoate
1368. RE3408: 12,13-epoxy-9-alkoxy-10E-octadecenoate <=> trans-4,5-epoxy-2(E)-decenal + octanoate radical
1369. RE3419: Cytochrome c (FeIII) + 12,13-epoxy-9-hydroperoxy-10E-octadecenoate <=> H+ + 12,13-epoxy-9-alkoxy-10E-octadecenoate + Cytochrome c (FeIV)-oxo
1370. RE3410: hydroxyl radical + 9,10-12,13-diepoxy-octadecanoate <=> H2O + 12,13-epoxy-9-alkoxy-10E-octadecenoate
1371. RE3412: Oxygen + 9,10-12,13-diepoxy-octadecanoate => 1-hydroperoxy-8-carboxyoctyl 3,4-epoxynon-(2E)-enyl ether
1372. RE3417: 1-hydroperoxy-8-carboxyoctyl 3,4-epoxynon-(2E)-enyl ether <=> H+ + Azelaic acid + 3,4-epoxynonanal
1373. RE3420: 1-hydroperoxy-8-carboxyoctyl 3,4-epoxynon-(2E)-enyl ether <=> H+ + 4-oxo-2-nonenal + Azelaic acid
1374. RE2882: NAD+ + Dihydrolipoamide <=> Lipoate + NADH + H+
1375. RE1944: ATP + Lipoate + H+ <=> Pyrophosphate + lipoyl-AMP
1376. RE2459: H2O + lipoyllysine <=> Lipoate + L-Lysine
1377. R03658: ATP + L-Lysine + tRNA(Lys) => AMP + Pyrophosphate + L-Lysyl-tRNA
1378. R00447: L-Lysine + Oxygen + H2O => 6-Amino-2-oxohexanoate + NH3 + H2O2
1379. R01933: 2-Oxoadipate + CoA + NAD+ => Glutaryl-CoA + CO2 + NADH + H+
1380. R01940: 2-Oxoadipate + Lipoamide => S-Glutaryldihydrolipoamide + CO2
1381. R02204: L-Pipecolate + Oxygen => 2,3,4,5-Tetrahydropyridine-2-carboxylate + H2O2
1382. R02205: L-Pipecolate + FAD <=> FADH2 + 2,3,4,5-Tetrahydropyridine-2-carboxylate
1383. R02201: L-Pipecolate + NAD+ <=> delta1-Piperideine-2-carboxylate + NADH + H+
1384. R02203: L-Pipecolate + NADP+ <=> delta1-Piperideine-2-carboxylate + NADPH + H+
1385. R00715: N6-(L-1,3-Dicarboxypropyl)-L-lysine + NAD+ + H2O <=> L-Lysine + 2-Oxoglutarate + NADH + H+
1386. R00716: N6-(L-1,3-Dicarboxypropyl)-L-lysine + NADP+ + H2O <=> L-Lysine + 2-Oxoglutarate + NADPH + H+
1387. R02313: N6-(L-1,3-Dicarboxypropyl)-L-lysine + NAD+ + H2O <=> L-Glutamate + L-2-Aminoadipate 6-semialdehyde + NADH + H+
1388. RE1254: H2O + H+ + 2,3,4,5-Tetrahydropyridine-2-carboxylate <=> L-2-Aminoadipate 6-semialdehyde
1389. R02488: Glutaryl-CoA + Acceptor => Crotonoyl-CoA + Reduced acceptor + CO2
1390. R02571: Glutaryl-CoA + Dihydrolipoamide <=> CoA + S-Glutaryldihydrolipoamide
1391. R01939: L-2-Aminoadipate + 2-Oxoglutarate <=> 2-Oxoadipate + L-Glutamate
1392. R03098: L-2-Aminoadipate + ATP => L-2-Aminoadipate adenylate + Pyrophosphate
1393. R03284: 4-Trimethylammoniobutanal + Glycine <=> 3-Hydroxy-N6,N6,N6-trimethyl-L-lysine
1394. R03283: 4-Trimethylammoniobutanal + NAD+ + H2O <=> 4-Trimethylammoniobutanoate + NADH + H+
1395. R02397: 4-Trimethylammoniobutanoate + 2-Oxoglutarate + Oxygen => Carnitine + Succinate + CO2
1396. R03376: Protein lysine + 2-Oxoglutarate + Oxygen => Procollagen 5-hydroxy-L-lysine + Succinate + CO2 + H2O
1397. R03875: Protein lysine + S-Adenosyl-L-methionine => Protein N6-methyl-L-lysine + S-Adenosyl-L-homocysteine
1398. RE1540: 6-Amino-2-oxohexanoate <=> H2O + H+ + delta1-Piperideine-2-carboxylate
1399. R03451: N6,N6,N6-Trimethyl-L-lysine + 2-Oxoglutarate + Oxygen => 3-Hydroxy-N6,N6,N6-trimethyl-L-lysine + Succinate + CO2
1400. R03102: L-2-Aminoadipate 6-semialdehyde + NAD+ + H2O <=> L-2-Aminoadipate + NADH + H+
1401. R03103: L-2-Aminoadipate 6-semialdehyde + NADP+ + H2O <=> L-2-Aminoadipate + NADPH + H+
1402. R04390: alpha-Aminoadipoyl-S-acyl enzyme + NADPH + H+ => L-2-Aminoadipate 6-semialdehyde + Holo-Lys2 + NADP+
1403. R02399: 3-Dehydroxycarnitine <=> Carnitine
1404. R04866: S-Adenosyl-L-methionine + Protein N6-methyl-L-lysine => S-Adenosyl-L-homocysteine + Protein N6,N6-dimethyl-L-lysine
1405. R04867: S-Adenosyl-L-methionine + Protein N6,N6-dimethyl-L-lysine => S-Adenosyl-L-homocysteine + Protein N6,N6,N6-trimethyl-L-lysine
1406. R04863: L-2-Aminoadipate adenylate + Holo-Lys2 <=> alpha-Aminoadipoyl-S-acyl enzyme + AMP
1407. R00380: S-Adenosyl-L-methionine + DNA => S-Adenosyl-L-homocysteine + DNA 5-methylcytosine
1408. R04858: S-Adenosyl-L-methionine + Cytosine (in DNA) => S-Adenosyl-L-homocysteine + 5-Methylcytosine (in DNA)
1409. R00177: Orthophosphate + Pyrophosphate + S-Adenosyl-L-methionine => ATP + L-Methionine + H2O
1410. R00192: S-Adenosyl-L-homocysteine + H2O => Adenosine + L-Homocysteine
1411. RE3009: 3'-Phosphoadenylyl sulfate + Thioredoxin => Adenosine 3',5'-bisphosphate + H+ + Oxidized thioredoxin + Sulfite
1412. R00508: 3'-Phosphoadenylyl sulfate + H2O => Adenylylsulfate + Orthophosphate
1413. R00529: ATP + Sulfate => Pyrophosphate + Adenylylsulfate
1414. R01289: L-Serine + L-Homocysteine => Cystathionine + H2O
1415. R01290: L-Serine + L-Homocysteine => L-Cystathionine + H2O
1416. R00891: L-Serine + Sulfide => L-Cysteine + H2O
1417. R00590: L-Serine <=> 2-Aminoacrylate + H2O
1418. R00652: L-Methionine + Glyoxylate <=> 4-Methylthio-2-oxobutanoic acid + Glycine
1419. R03659: ATP + L-Methionine + tRNA(Met) => AMP + Pyrophosphate + L-Methionyl-tRNA
1420. R00648: L-Methionine + H2O + Oxygen => 4-Methylthio-2-oxobutanoic acid + NH3 + H2O2
1421. RE2030: Acetyl-CoA + L-Methionine <=> CoA + H+ + N-Acetylmethionine
1422. R00533: Sulfite + Oxygen + H2O => Sulfate + H2O2
1423. R03650: ATP + L-Cysteine + tRNA(Cys) => AMP + Pyrophosphate + L-Cysteinyl-tRNA(Cys)
1424. R00782: L-Cysteine + H2O => Hydrogen sulfide + Pyruvate + NH3
1425. R00892: L-Cysteine + NAD+ <=> L-Cystine + H+ + NADH
1426. RE2811: L-Cysteine + Oxygen => L-Cystine + H2O2
1427. R00893: L-Cysteine + Oxygen => 3-Sulfino-L-alanine
1428. R00896: L-Cysteine + 2-Oxoglutarate <=> Mercaptopyruvate + Glutamate
1429. RE2223: Acetyl-CoA + L-Cysteine <=> CoA + H+ + N-acetyl-L-cysteine
1430. R00946: 5-Methyltetrahydrofolate + L-Homocysteine => Tetrahydrofolate + L-Methionine
1431. RE2812: L-Homocysteine + Oxygen => H2O2 + Homocystine
1432. R00509: ATP + Adenylylsulfate => ADP + 3'-Phosphoadenylyl sulfate
1433. R01687: (5-L-Glutamyl)-peptide + Taurine <=> Peptide + 5-Glutamyl-taurine
1434. R02408: L-Cystine + H2O => Pyruvate + NH3 + Thiocysteine
1435. R01682: L-Cysteate => Taurine + CO2
1436. R02433: L-Cysteate + 2-Oxoglutarate <=> 3-Sulfopyruvate + Glutamate
1437. R01681: Hypotaurine + NAD+ + H2O <=> Taurine + NADH
1438. R02466: 3-Sulfino-L-alanine => Hypotaurine + CO2
1439. R02619: 3-Sulfino-L-alanine + 2-Oxoglutarate <=> 3-Sulfinylpyruvate + Glutamate
1440. R03105: Mercaptopyruvate + Sulfite <=> H2S2O3 + Pyruvate
1441. RE3512: Acceptor + 4-Methylthio-2-oxobutanoic acid + CoA + H+ <=> CO2 + Reduced acceptor + 3-methylthiopropionyl-CoA
1442. R01001: L-Cystathionine + H2O => L-Cysteine + NH3 + 2-Oxobutanoate
1443. RE2156: Acetyl-CoA + L-Cystathionine <=> CoA + H+ + N-acetyl-L-cystathionine
1444. R03940: L-Methionyl-tRNA + 10-Formyltetrahydrofolate => Tetrahydrofolate + N-Formylmethionyl-tRNA
1445. RE2640: H2O + N-Acetylmethionine <=> Acetate + L-Methionine
1446. R03104: 3-Mercaptolactate + NAD+ <=> Mercaptopyruvate + NADH
1447. RE1933: H2O + homocysteine thiolactone <=> L-Homocysteine + H+
1448. RE2918: CoA + 3-oxolaur-cis-5-enoyl-CoA <=> Acetyl-CoA + 3-cis-Dodecenoyl-CoA
1449. RE2917: CoA + 3-oxomyrist-7-enoyl-CoA <=> Acetyl-CoA + cis-laur-5-enoyl-CoA
1450. RE2914: FAD + cis-myrist-7-enoyl-CoA <=> FADH2 + trans,cis-myristo-2,7-dienoyl-CoA
1451. RE2912: ATP + CoA + palmitoleate <=> AMP + palmitoleoyl-CoA + Pyrophosphate
1452. RE2913: FAD + palmitoleoyl-CoA <=> FADH2 + trans,cis-hexadeca-2,9-dienoyl-CoA
1453. RE2916: CoA + 3-oxopalmitoleoyl-CoA <=> Acetyl-CoA + cis-myrist-7-enoyl-CoA
1454. RE2909: NAD+ + cis-(3S)-hydroxytetradec-7-enoyl-CoA <=> 3-oxomyrist-7-enoyl-CoA + NADH + H+
1455. RE2919: H2O + trans,cis-hexadeca-2,9-dienoyl-CoA <=> (S)-3-hydroxypalmitoleoyl-CoA
1456. RE2908: NAD+ + (S)-3-hydroxypalmitoleoyl-CoA <=> NADH + 3-oxopalmitoleoyl-CoA + H+
1457. RE2920: H2O + trans,cis-myristo-2,7-dienoyl-CoA <=> cis-(3S)-hydroxytetradec-7-enoyl-CoA
1458. RE2915: FADH2 + trans,cis-dodeca-2,5-dienoyl-CoA <=> FAD + cis-laur-5-enoyl-CoA
1459. RE2921: H2O + trans,cis-dodeca-2,5-dienoyl-CoA <=> 3(S)-3-hydroxydodecen-(5Z)-oyl-CoA
1460. RE2910: NAD+ + 3(S)-3-hydroxydodecen-(5Z)-oyl-CoA <=> 3-oxolaur-cis-5-enoyl-CoA + NADH + H+
1461. R01009: GDPmannose + Dolichyl phosphate => GDP + Dolichyl phosphate D-mannose
1462. R04502: GDPmannose + N,N'-Diacetylchitobiosyldiphosphodolichol <=> GDP + beta-D-Mannosyldiacetylchitobiosyldiphosphodolichol
1463. R01005: UDPglucose + Dolichyl phosphate => UDP + Dolichyl beta-D-glucosyl phosphate
1464. R01007: UDP-N-acetyl-D-glucosamine + Dolichyl phosphate <=> UMP + N-Acetyl-D-glucosaminyldiphosphodolichol
1465. R01018: CTP + Dolichol => CDP + Dolichyl phosphate
1466. R01004: Dolichyl diphosphate + H2O => Dolichyl phosphate + Orthophosphate
1467. R04494: UDP-N-acetyl-D-glucosamine + N-Acetyl-D-glucosaminyldiphosphodolichol => UDP + N,N'-Diacetylchitobiosyldiphosphodolichol
1468. R05002: GDPmannose + beta-D-Mannosyldiacetylchitobiosyldiphosphodolichol <=> GDP + alpha-D-Mannosyl-beta-D-mannosyl-
1469. R06238: GDPmannose + alpha-D-Mannosyl-beta-D-mannosyl- <=> GDP + (GlcNAc)2 (Man)3 (PP-Dol)1
1470. R06258: Dolichyl phosphate D-mannose + (alpha-D-Mannosyl)4-beta-D-mannosyl- <=> Dolichyl phosphate + (GlcNAc)2 (Man)6 (PP-Dol)1
1471. R06262: Dolichyl beta-D-glucosyl phosphate + (alpha-D-Mannosyl)8-beta-D-mannosyl- <=> Dolichyl phosphate + (Glc)1 (GlcNAc)2 (Man)9 (PP-Dol)1
1472. R06127: (GlcNAc)2 (Man)3 (PP-Dol)1 + GDPmannose <=> (GlcNAc)2 (Man)4 (PP-Dol)1 + GDP
1473. R05976: Protein asparagine + (Glc)3 (GlcNAc)2 (Man)9 (PP-Dol)1 <=> Dolichyl diphosphate + (Glc)3 (GlcNAc)2 (Man)9 (Asn)1
1474. R05979: H2O + (Glc)3 (GlcNAc)2 (Man)9 (Asn)1 <=> D-Glucose + (Glc)2 (GlcNAc)2 (Man)9 (Asn)1
1475. R05981: H2O + (Glc)1 (GlcNAc)2 (Man)9 (Asn)1 <=> D-Glucose + (GlcNAc)2 (Man)9 (Asn)1
1476. R05982: (GlcNAc)2 (Man)9 (Asn)1 + H2O <=> (GlcNAc)2 (Man)5 (Asn)1 + D-Mannose
1477. R05983: UDP-N-acetyl-D-glucosamine + (GlcNAc)2 (Man)5 (Asn)1 => UDP + (GlcNAc)3 (Man)5 (Asn)1
1478. R05984: (GlcNAc)3 (Man)5 (Asn)1 + H2O <=> (GlcNAc)3 (Man)3 (Asn)1 + D-Mannose
1479. R05985: UDP-N-acetyl-D-glucosamine + (GlcNAc)3 (Man)3 (Asn)1 => UDP + (GlcNAc)4 (Man)3 (Asn)1
1480. R05988: GDP-L-fucose + (GlcNAc)4 (Man)3 (Asn)1 <=> GDP + (GlcNAc)4 (LFuc)1 (Man)3 (Asn)1 (G00016)
1481. R05986: UDP-N-acetyl-D-glucosamine + (GlcNAc)4 (Man)3 (Asn)1 => UDP + (GlcNAc)5 (Man)3 (Asn)1 (G00019)
1482. R05987: UDP-N-acetyl-D-glucosamine + (GlcNAc)4 (Man)3 (Asn)1 => UDP + (GlcNAc)5 (Man)3 (Asn)1 (G00020)
1483. R05989: UDP-D-galactose + (GlcNAc)4 (LFuc)1 (Man)3 (Asn)1 (G00016) => UDP + (Gal)2 (GlcNAc)4 (LFuc)1 (Man)3 (Asn)1
1484. R05990: CMP-N-acetylneuraminate + (Gal)2 (GlcNAc)4 (LFuc)1 (Man)3 (Asn)1 <=> CMP + (Gal)2 (GlcNAc)4 (LFuc)1 (Man)3 (Neu5Ac)2 (Asn)1
1485. R05991: UDP-N-acetyl-D-glucosamine + (GlcNAc)5 (Man)3 (Asn)1 (G00020) => UDP + (GlcNAc)6 (Man)3 (Asn)1
1486. R05992: UDP-N-acetyl-D-glucosamine + (GlcNAc)6 (Man)3 (Asn)1 => UDP + (GlcNAc)7 (Man)3 (Asn)1
1487. R05980: H2O + (Glc)2 (GlcNAc)2 (Man)9 (Asn)1 <=> D-Glucose + (Glc)1 (GlcNAc)2 (Man)9 (Asn)1
1488. R06128: (GlcNAc)2 (Man)4 (PP-Dol)1 + GDPmannose <=> (alpha-D-Mannosyl)4-beta-D-mannosyl- + GDP
1489. R06259: Dolichyl phosphate D-mannose + (GlcNAc)2 (Man)6 (PP-Dol)1 <=> Dolichyl phosphate + (GlcNAc)2 (Man)7 (PP-Dol)1
1490. R06260: Dolichyl phosphate D-mannose + (GlcNAc)2 (Man)7 (PP-Dol)1 <=> Dolichyl phosphate + (GlcNAc)2 (Man)8 (PP-Dol)1
1491. R06261: Dolichyl phosphate D-mannose + (GlcNAc)2 (Man)8 (PP-Dol)1 <=> Dolichyl phosphate + (alpha-D-Mannosyl)8-beta-D-mannosyl-
1492. R06263: Dolichyl beta-D-glucosyl phosphate + (Glc)1 (GlcNAc)2 (Man)9 (PP-Dol)1 <=> Dolichyl phosphate + (Glc)2 (GlcNAc)2 (Man)9 (PP-Dol)1
1493. R06264: Dolichyl beta-D-glucosyl phosphate + (Glc)2 (GlcNAc)2 (Man)9 (PP-Dol)1 <=> Dolichyl phosphate + (Glc)3 (GlcNAc)2 (Man)9 (PP-Dol)1
1494. R05909: UDP-N-acetyl-D-glucosamine + (GalNAc)1 (Ser/Thr)1 => UDP + N-Acetyl-beta-D-glucosaminyl-1,3-N-acetyl-D-galactosaminyl-R
1495. R05910: UDP-N-acetyl-D-glucosamine + (GalNAc)1 (Ser/Thr)1 => UDP + (GalNAc)1 (GlcNAc)1 (Ser/Thr)1
1496. R05908: UDP-D-galactose + (GalNAc)1 (Ser/Thr)1 => UDP + beta-D-Galactosyl-1,3-N-acetyl-alpha-D-galactosaminyl-R
1497. R05914: CMP-N-acetylneuraminate + alpha-N-Acetylneuraminyl-2,3-beta-D-galactosyl-1,3-N-acetyl-alpha-D- <=> CMP + (Gal)1 (GalNAc)1 (Neu5Ac)2 (Ser/Thr)1
1498. R05911: CMP-N-acetylneuraminate + (GalNAc)1 (Ser/Thr)1 <=> CMP + (GalNAc)1 (Neu5Ac)1 (Ser/Thr)1
1499. R05907: UDP-N-acetyl-D-galactosamine + Protein serine => UDP + (GalNAc)1 (Ser/Thr)1
1500. R03514: UDP-N-acetyl-D-glucosamine + N-Acetyl-beta-D-glucosaminyl-1,3-N-acetyl-D-galactosaminyl-R => UDP + N-Acetyl-beta-D-glucosaminyl-1,6-(N-acetyl-beta-D-glucosaminyl-1,3)-
1501. R04590: CMP-N-acetylneuraminate + beta-D-Galactosyl-1,3-N-acetyl-alpha-D-galactosaminyl-R <=> CMP + alpha-N-Acetylneuraminyl-2,3-beta-D-galactosyl-1,3-N-acetyl-alpha-D-
1502. R04575: UDP-N-acetyl-D-glucosamine + beta-D-Galactosyl-1,3-N-acetyl-alpha-D-galactosaminyl-R => UDP + beta-D-Galactosyl-1,3-(N-acetyl-beta-D-glucosaminyl-1,6)-N-acetyl-D-
1503. RE3120: Malonyl-CoA + H+ + eicosa-5,8,11,14,17-all-cis-pentaenoyl-CoA => CO2 + CoA + 3-oxo-docosa-7,10,13,16,19-all-cis-pentaenoyl-CoA
1504. RE3170: Malonyl-CoA + H+ + (8Z,11Z,14Z,17Z)-eicosatetraenoyl-CoA => CO2 + CoA + 3-oxo-docosa-10,13,16,19-all-cis-tetraenoyl-CoA
1505. RE3110: Malonyl-CoA + H+ + stearidonoyl-CoA => CO2 + CoA + 3-keto-eicosa-8,11,14,17-all-cis-tetraenoyl-CoA